Regulon: CodY regulon
Species: Streptococcus pneumoniae TIGR4
Database: RegPrecise 3
Biological process: Amino acid metabolism
Effector: Guanosine triphosphate; Branched-chain amino acids
Regulator family: CodY
Regulator locus tag: SP_1584
Regulog: CodY - Streptococcaceae
Regulator type: Transcription factor
Regulation mode: repressor (activator)
Size: 42 genes in 20 operons
Method: comparative genomics reconstruction; positions are relative to the first gene's start codon

Regulated operons:
- oppA2. Site: AAAATTCTGAAAATT at -71 (score 5.3). Genes: oppA2 (SP_0366): Oligopeptide ABC transporter, substrate-binding protein (TC 3.A.1.5.1).
- oppA2-oppB2-oppC2-oppD2-oppF2. Site: AATATTCTGAAAATT at -87 (score 5.6). Genes: oppA2 (SP_1891): Oligopeptide ABC transporter, substrate-binding protein (TC 3.A.1.5.1); oppB2 (SP_1890): Oligopeptide ABC transporter, permease protein 1 (TC 3.A.1.5.1); oppC2 (SP_1889): Oligopeptide ABC transporter, permease protein 2 (TC 3.A.1.5.1); oppD2 (SP_1888): Oligopeptide ABC transporter, ATP-binding protein 1 (TC 3.A.1.5.1); oppF2 (SP_1887): Oligopeptide ABC transporter, ATP-binding protein 2 (TC 3.A.1.5.1).
- codY-pncA. Site: AATTTTCAGATAATT at -71 (score 5.6). Genes: codY (SP_1584): Nutrient limitation global transcriptional regulator CodY, CodY family; pncA (SP_1583): Nicotinamidase (EC 3.5.1.19).
- gdhA. Site: AATTTTTAGAAAATT at -94 (score 5.5). Genes: gdhA (SP_1306): NADP-specific glutamate dehydrogenase (EC 1.4.1.4).
- ilvE. Site: AATTTTCTGAAAATT at -88 (score 5.8). Genes: ilvE (SP_0856): Branched-chain amino acid aminotransferase (EC 2.6.1.42).
- SMU.1109. Site: ATTATTCTGAAAATT at -33 (score 5.2). Genes: SMU.1109 (SP_0159): Predicted Mn2+/Fe2+ transporter, NRAMP family.
- gapN. Site: GATTTTCTGAAAATT at -55 (score 5.2). Genes: gapN (SP_1119): Non-phosphorylating glyceraldehyde-3-phosphate dehydrogenase (NADP) (EC 1.2.1.9).
- ubiE. Site: AATTGTCAGATAATA at -55 (score 4.7). Genes: ubiE (SP_1578): SAM-dependent methyltransferase.
- thrC. Site: AATTTTCTGAAAAAT at -57 (score 5.4). Genes: thrC (SP_2066): Threonine synthase (EC 4.2.3.1).
- ilvB-ilvN-ilvC-SP_0448-SP_0449-ilvA. Site: AAAATTCAGAAAATT at -93 (score 5.3). Genes: ilvB (SP_0445): Acetolactate synthase large subunit (EC 2.2.1.6); ilvN (SP_0446): Acetolactate synthase small subunit (EC 2.2.1.6); ilvC (SP_0447): Ketol-acid reductoisomerase (EC 1.1.1.86); SP_0448: Hypothetical protein; SP_0449: Hypothetical protein; ilvA (SP_0450): Threonine dehydratase (EC 4.3.1.19).
- rpoB-rpoC. Site: AAGATTCTGAAAATT at -112 (score 5). Genes: rpoB (SP_1961): DNA-directed RNA polymerase beta subunit (EC 2.7.7.6); rpoC (SP_1960): DNA-directed RNA polymerase beta' subunit (EC 2.7.7.6).
- ilvD. Site: AATTTTCTGAAAATT at -85 (score 5.8). Genes: ilvD (SP_2126): Dihydroxy-acid dehydratase (EC 4.2.1.9).
- fatD-fatC-fatA-fatB. Site: AATTGTCAGAAATTT at -80 (score 5.2). Genes: fatD (SP_1869): Iron-siderophore ABC transporter, permease protein 1; fatC (SP_1870): Iron-siderophore ABC transporter, permease protein 2; fatA (SP_1871): Iron-siderophore ABC transporter, ATP-binding protein; fatB (SP_1872): Iron-siderophore ABC transporter, substrate-binding protein.
- asd-dapA. Site: AATTTTTAGAAAATT at -31 (score 5.5). Genes: asd (SP_1013): Aspartate-semialdehyde dehydrogenase (EC 1.2.1.11); dapA (SP_1014): Dihydrodipicolinate synthase (EC 4.2.1.52).
- acuB. Site: TAATTTCTAATAATT at -183 (score 4.4). Genes: acuB (SP_0754): Acetoin utilization protein AcuB.
- mutR. Site: AACTATCAGAATATT at -69 (score 4.7). Genes: mutR (SP_0141): Predicted transcriptional regulator, Xre family.
- hom-thrB. Site: AATTTTCACAAAATT at -56 (score 5.2). Genes: hom (SP_1361): Homoserine dehydrogenase (EC 1.1.1.3); thrB (SP_1360): Homoserine kinase (EC 2.7.1.39).
- ymdE. Site: AAAATTTAGAAAATT at -41 (score 5). Genes: ymdE (SP_0095): Conserved hypothetical protein.
- str1582-str1581-str1580. Site: AAATTTCAGAAATTT at -183 (score 5.3). Genes: str1582 (SP_0711): Predicted amino acid ABC transporter, permease protein 1; str1581 (SP_0710): Predicted amino acid ABC transporter, permease protein 2; str1580 (SP_0709): Predicted amino acid ABC transporter, ATP-binding protein.
- livK-livH-livM-livG-livF. Site: AATTTTCTGATAATT at -60 (score 5.6). Genes: livK (SP_0749): Branched-chain amino acids ABC transporter, substrate-binding protein (TC 3.A.1.4.1); livH (SP_0750): Branched-chain amino acids ABC transporter, permease protein 1 (TC 3.A.1.4.1); livM (SP_0751): Branched-chain amino acids ABC transporter, permease protein 2 (TC 3.A.1.4.1); livG (SP_0752): Branched-chain amino acids ABC transporter, ATP-binding protein 1 (TC 3.A.1.4.1); livF (SP_0753): Branched-chain amino acids ABC transporter, ATP-binding protein 2 (TC 3.A.1.4.1).
